IL-5

Ligands:
1. Approved drug: depemokimab (antibody, binding, selective; human; PMID 34292606)
2. Approved drug: mepolizumab (antibody, binding, selective; pKd 11.4; human; PMID 11496242)
3. Approved drug: reslizumab (antibody, binding, selective; pKd 8.1; human)
4. varokibart (antibody, binding; pKd 10.7; human)